Pathway figure: Proposed mechanisms for the regulation of the release of IL-17F based on the data presented herein
Paper: MyD88-dependent production of IL-17F is modulated by the anaphylatoxin C5a via the Akt signaling pathway. Markus Bosmann, et al. FASEB J. 2011 Dec;25(12):4222-4232. PMC3236631, F8
Automatic matches of the figure's words to Homo sapiens gene names (unchecked): MYD88, AKT3, TLR4, C5AR1, IRF6, IL17F, AKT1, AKT2
